Ortholog: peptide chain release factor 2
KEGG ortholog K02836
Symbol: prfB

[Functional classification]
KEGG Orthology (KO) > Brite Hierarchies > Protein families: genetic information processing > Translation factors
Translation factors > Prokaryotic type > Release factors

[Genes in model organisms]
Arabidopsis thaliana (thale cress): AT1G56350, HCF109
Escherichia coli K-12 MG1655: prfB
Bacillus subtilis subsp. subtilis 168: prfB
Oryza sativa japonica (Japanese rice): 4332598, 4343528
Mycobacterium tuberculosis H37Rv: prfB
Pseudomonas aeruginosa PAO1: prfB
Synechocystis sp. PCC 6803: prfB

[Cross-references]
COG: COG1186
GO: 0003747

[References]
Mora L et al. Stop codon recognition and interactions with peptide release factor RF3 of truncated and chimeric RF1 and RF2 from Escherichia coli. Mol Microbiol 50:1467-76 (2003) doi:10.1046/j.1365-2958.2003.03799.x
Pel HJ et al. Sequence comparison of new prokaryotic and mitochondrial members of the polypeptide chain release factor family predicts a five-domain model for release factor structure. Nucleic Acids Res 20:4423-8 (1992) PMID:1408743
